Characterised fungal biosynthetic genes: subglutinols (FunBGCs)

Organism: Arthrinium sacchari Kumo-3

Genes, in cluster order
- dpasB: terpene cyclase DpasB

References: PMID 32286350